Organism: Escherichia coli str. K-12 substr. MG1655
Source: Abasy Atlas

Activated targets (1):
- uhpT (b3666), hexose-6-phosphate:phosphate antiporter: strong evidence

Regulon: uhpA regulon
Regulator gene: b3669, DNA-binding transcriptional activator UhpA
